SEED subsystem: Evolution of Proline Biosynthesis (for review by Fichman et al)

Proline is not only an essential component of proteins but it also has important roles in adaptation to osmotic and dehydration stresses, redox control, and apoptosis. Here we review pathways of proline biosynthesis in the three biological domains. Pathway reconstruction from genome data for hundreds of eubacterial and dozens of archaeal and eukaryotic organisms in this Subsystem revealed evolutionary conservation and variations of this pathway across different taxa. In the most prevalent pathway of proline synthesis, glutamate is phosphorylated to gamma-glutamyl phosphate by gamma-glutamyl kinase, reduced to gamma-glutamyl semialdehyde by gamma-glutamyl phosphate reductase, cyclizes spontaneously to delta-1-pyrroline-5-carboxylate and reduced to proline by delta-1-pyrroline-5-carboxylate reductase. In higher plants and animals the first two steps are catalyzed by a bi-functional delta-1-pyrroline-5-carboxylate synthase. Alternate pathways of proline formation use the initial steps of the arginine biosynthetic pathway to ornithine, which can be converted to delta-1-pyrroline-5-carboxylate by ornithine aminotransferease and then reduced to proline or directly to proline by ornithine cyclodeaminase; in some organisms, the latter pathways contribute to or could be fully responsible for the synthesis of proline

Literature:
Evolution of proline biosynthesis: enzymology, bioinformatics, genetics, and transcriptional regulation. Fichman Y Biological reviews of the Cambridge Philosophical Society 2015 Nov, PMID 25367752